Regulon: padR regulon
Species: Bacillus subtilis subsp. subtilis str. 168
Database: Abasy Atlas
Regulator gene: BSU08340, transcriptional regulator of phenolic acid decarboxylase

Repressed targets (3):
- padC (BSU34400), phenolic acid decarboxylase PadC: weak evidence
- yveF (BSU34420), hypothetical protein: weak evidence
- yveG (BSU34410), hypothetical protein: weak evidence
